chorismate biosynthesis I

Organism: Escherichia coli K-12 MG1655
Source: EcoCyc 27.1

Steps:
[3-dehydroquinate biosynthesis I]
1. phosphoenolpyruvate + D-erythrose 4-phosphate + H2O => 3-deoxy-D-arabino-heptulosonate 7-phosphate + phosphate (EC 2.5.1.54; DAHPSYN-RXN)
   enzyme: 3-deoxy-7-phosphoheptulonate synthase, encoded by aroF (b2601); inhibited by 3-deoxy-D-arabino-heptulosonate 7-phosphate, L-tyrosine (competitive), phosphate (noncompetitive), phosphate; Km D-erythrose 4-phosphate 81.4 µM, phosphoenolpyruvate 9 µM, phosphoenolpyruvate 13 µM, D-erythrose 4-phosphate 96.5 µM, phosphoenolpyruvate 5.8 µM; kcat phosphoenolpyruvate 29.5 /s, phosphoenolpyruvate 32 /s, phosphoenolpyruvate 122 /s; evidence: experimental, PMID 6104668, 6146618, 9387
   enzyme: 3-deoxy-7-phosphoheptulonate synthase, encoded by aroH (b1704); activated by Fe2+; inhibited by L-tryptophan; Km D-erythrose 4-phosphate 76 µM; kcat phosphoenolpyruvate 20.6 /s; evidence: experimental, PMID 1677907, 4218228, 4939760, 2903857, 6167722, 1672127, 9398312
   enzyme: 3-deoxy-7-phosphoheptulonate synthase, encoded by aroG (b0754); cofactors: Fe2+; inhibited by 2-phospho-D-glycerate (competitive), L-dihydrophenylalanine, 3-methylphosphoenolpyruvate (competitive), 3-propylphosphoenolpyruvate (competitive), L-alanine, β-2-thienyl-D,L-Alanine, 2,3-diphospho-D-glycerate (competitive), L-phenylalanine (allosteric), L-phenylalanine, 2 (competitive); Km D-erythrose 4-phosphate 21 µM, D-erythrose 4-phosphate 86 µM, D-erythrose 4-phosphate 250 µM, D-erythrose 4-phosphate 900 µM, phosphoenolpyruvate 9 µM, phosphoenolpyruvate 35 µM, phosphoenolpyruvate 80 µM; kcat phosphoenolpyruvate 32 /s, phosphoenolpyruvate 62.3 /s, D-erythrose 4-phosphate 71 /s; evidence: experimental, PMID 6125934, 15837321, 12952, 26682, 27065204, 10988284, 9883883, 15378531. Note: The enzyme was initially isolated from the E. coli W mutant 83-24 [PMID 14850475, 13654249].  L-tryptophan and L-tyrosine also inhibit the enzymatic activity by ~20% at a concentration of 100 µM [PMID 27065204].
2. 3-deoxy-D-arabino-heptulosonate 7-phosphate => phosphate + 3-dehydroquinate (EC 4.2.3.4; 3-DEHYDROQUINATE-SYNTHASE-RXN)
   enzyme: 3-dehydroquinate synthase, encoded by aroB (b3389); cofactors: Zn2+, NAD+, Co2+; inhibited by a oxygen substituted quinate, DAHP-o-methyl glycoside, α-(2,6-anhydro-3-deoxy-D-arabino-heptulopyranosid)onate 7-phosphonate (competitive), α-(2,6-anhydro-3-deoxy-D-arabino-heptulopyranosid)onate 7-phosphate (competitive), β-(2,6-anhydro-3-deoxy-D-arabino-heptulopyranosid)onate 7-phosphate (competitive), NAD+, 3-deoxy-D-arabino-heptulosonate 7-phosphate (competitive); Km 3-deoxy-D-arabino-heptulosonate 7-phosphate 0.55 µM, 3-deoxy-D-arabino-heptulosonate 7-phosphate 0.6 µM, 3-deoxy-D-arabino-heptulosonate 7-phosphate 5.7 µM, 3-deoxy-D-arabino-heptulosonate 7-phosphate 33 µM; kcat 3-deoxy-D-arabino-heptulosonate 7-phosphate 16 /s, 3-deoxy-D-arabino-heptulosonate 7-phosphate 25000 /s; evidence: experimental, PMID 353051, 344312, 6386050, 793638, 3009224, 2514789
[chorismate biosynthesis from 3-dehydroquinate]
3. 3-dehydroquinate <=> H2O + 3-dehydroshikimate (EC 4.2.1.10; 3-DEHYDROQUINATE-DEHYDRATASE-RXN)
   enzyme: 3-dehydroquinate dehydratase, encoded by aroD (b1693); inhibited by 3-dehydroquinate, chloride (competitive), acetate (competitive), diethylpyrocarbonate, sodium tetrahydridoborate, succinate (competitive); Km 3-dehydroquinate 15 µM, 3-dehydroquinate 440 µM, 3-dehydroquinate 18 µM; evidence: experimental, PMID 3541912, 7021325, 2950851
4. H+ + NADPH + 3-dehydroshikimate => NADP+ + shikimate (EC 1.1.1.25; SHIKIMATE-5-DEHYDROGENASE-RXN)
   enzyme: shikimate dehydrogenase, encoded by aroE (b3281); inhibited by shikimate (mixed); Km shikimate 130 µM, NADP+ 58 µM, shikimate 102 µM, NADP+ 347 µM, 3-dehydroquinate 1200 µM, 3-dehydroshikimate 110 µM, NADP+ 56 µM, shikimate 65 µM; kcat shikimate 190 /s, NADP+ 186 /s, shikimate 8750 /s, shikimate 236.667 /s; evidence: experimental, PMID 3883995, 12637497, 21279669, 28633311. Note: The enzyme is often assayed in the reverse direction in vitro [PMID 3883995, 12637497]. It is also able to further dehydrogenate 3-dehydroshikimate to 3,5-dehydroshikimate, which spontaneously converts to gallic acid [PMID 21279669].  Partial purification of the enzyme from E. coli W was reported by [PMID 14367339].  Contrary to previous results, [PMID 28633311] showed a small amount of activity of the wild-type enzyme with NAD+.
5. shikimate + ATP => H+ + shikimate 3-phosphate + ADP (EC 2.7.1.71; SHIKIMATE-KINASE-RXN)
   enzyme: shikimate kinase, encoded by aroL (b0388); cofactors: Mg2+; Km ATP 160 µM, shikimate 200 µM; evidence: experimental, PMID 222728, 3001024, 3001025, 3026317, 3001029, 3037263
   enzyme: shikimate kinase, encoded by aroK (b3390); Km shikimate 400 µM, shikimate 5000 µM, shikimate 20000 µM; evidence: author statement, experimental, PMID 222728, 1309529, 3001029, 8682786, 22728194, 27558633, 3037263, 23526945. Note: In unpublished observations cited in [PMID 3001029], the Km for shikimate appeared to be >20 mM. With partially purified enzyme, the Km for shikimate was >5 mM [PMID 3037263].
6. shikimate 3-phosphate + phosphoenolpyruvate <=> 5-enolpyruvoyl-shikimate 3-phosphate + phosphate (EC 2.5.1.19; 2.5.1.19-RXN)
   enzyme: 3-phosphoshikimate 1-carboxyvinyltransferase, encoded by aroA (b0908); activated by phosphoenolpyruvate; inhibited by 5-enolpyruvoyl-shikimate 3-phosphate, pyridoxal 5'-phosphate, glyphosate (competitive), pyruvate, 3-bromopyruvate; Km phosphoenolpyruvate 60 µM, shikimate 3-phosphate 3.2 µM, shikimate 3-phosphate 18 µM, shikimate 3-phosphate 48 µM, shikimate 3-phosphate 110 µM, shikimate 3-phosphate 140 µM, phosphate 2500 µM, phosphate 4600 µM, phosphoenolpyruvate 21 µM, phosphoenolpyruvate 22.3 µM, phosphoenolpyruvate 25 µM, phosphoenolpyruvate 40 µM, phosphoenolpyruvate 45 µM, phosphoenolpyruvate 88 µM, phosphoenolpyruvate 100 µM, phosphoenolpyruvate 150 µM, phosphoenolpyruvate 160 µM, phosphoenolpyruvate 22500 µM, shikimate 3-phosphate 20 µM, shikimate 3-phosphate 135 µM, 5-enolpyruvoyl-shikimate 3-phosphate 11 µM, phosphate 2.5 µM, phosphoenolpyruvate 15 µM, shikimate 3-phosphate 3.5 µM; kcat shikimate 3-phosphate 56.6 /s, 5-enolpyruvoyl-shikimate 3-phosphate 1.2e-05 /s, phosphoenolpyruvate 4.5e-06 /s, phosphoenolpyruvate 4.9e-05 /s, phosphoenolpyruvate 8e-05 /s, phosphoenolpyruvate 14 /s, phosphoenolpyruvate 26.4 /s, phosphoenolpyruvate 32 /s, phosphoenolpyruvate 100 /s; evidence: experimental, PMID 6351837, 4942558, 3518706, 6229418, 3121621, 4289188
7. 5-enolpyruvoyl-shikimate 3-phosphate => phosphate + chorismate (EC 4.2.3.5; CHORISMATE-SYNTHASE-RXN)
   enzyme: chorismate synthase, encoded by aroC (b2329); cofactors: FMNH2; inhibited by (6R)-6-fluoro-5-enolpyruvoylshikimate 3-phosphate (competitive), (6S)-6-fluoro-5-enolpyruvoylshikimate 3-phosphate (competitive); Km 5-enolpyruvoyl-shikimate 3-phosphate 1.3 µM; evidence: experimental, PMID 8703965, 7978236, 10956653, 7559411, 2969724

Genes (10): aroF, aroH, aroG, aroB, aroD, aroE, aroL, aroK, aroA, aroC

Identifier: ARO-PWY
Synonyms: aromatic amino acid biosynthesis; shikimate pathway
Pathway class: Chorismate Biosynthesis
Part of: superpathway of L-tyrosine biosynthesis; superpathway of L-phenylalanine biosynthesis; superpathway of aromatic amino acid biosynthesis; superpathway of L-tryptophan biosynthesis
Sub-pathways: 3-dehydroquinate biosynthesis I; chorismate biosynthesis from 3-dehydroquinate
Linked pathways: D-erythrose 4-phosphate -> pentose phosphate pathway (non-oxidative branch) I
Evidence: experimental

Summary:
Chorismate is an intermediate in the synthesis of three amino acids: tyrosine, phenylalanine and tryptophan. In addition it is a precursor of folic acid, ubiquinone, menaquinone, and enterochelin. The first reaction in the chorismate pathway, also referred to as shikimate pathway, is catalyzed by three separate enzymes, each of which is subject to feedback inhibition by one of the three amino acids. However, even in the presence of all three amino acids, sufficient enzymatic activity is present to permit synthesis of the other four metabolites synthesized from chorismate because the enzyme subject to regulation by tryptophan cannot be inhibited more than 60 percent. 

Review: Pittard, J. and J. Yang (2004) "Biosynthesis of Phenylalanine and Tyrosine." EcoSal 3.6.1.8
